References for The Phosphazane Anion Carrier (PAC) Family (TC 2.B.86)

Plajer, A.J., J. Zhu, P. Pröhm, F.J. Rizzuto, U.F. Keyser, and D.S. Wright. (2020). Conformational Control in Main Group Phosphazane Anion Receptors and Transporters. J. Am. Chem. Soc. 142: 1029-1037.